5 reactions in ModelSEED biochemistry, ordered through shared intermediates.

1. H+ + Malonyl-CoA + ACP <=> CoA + Malonyl-acyl-carrierprotein-
  Malonyl-CoA:[acyl-carrier-protein] S-malonyltransferase, rxn05465; EC 2.3.1.39, 2.3.1.85, 2.3.1.86
2. Acetyl-CoA + Malonyl-acyl-carrierprotein- <=> CoA + CO2 + Acetoacetyl-ACP
  FabH, rxn08766; EC 2.3.1.180
3. Acetyl-CoA + Carboxybiotin-BCCP <=> Malonyl-CoA + BCCP-dimers
  RXN0-5055.c, rxn26091; EC 6.4.1.2
4. Malonyl-CoA + ACP <=> CoA
  unnamed reaction, rxn46596; EC 2.3.1.39
5. Acetyl-CoA + carboxybiotin-L-lysine-in-BCCP-dimers <=> Malonyl-CoA + biotin-L-lysine-in-BCCP-dimers
  unnamed reaction, rxn46671; EC 2.1.3.15

These steps belong to the MetaCyc pathway fatty acid biosynthesis initiation I.
Classes: Fatty Acid Biosynthesis; Fatty Acid and Lipid Biosynthesis
Contained in: superpathway of fatty acid biosynthesis initiation (E. coli); superpathway of fatty acid biosynthesis I (E. coli); superpathway of fatty acid biosynthesis II (plant); superpathway of fatty acids biosynthesis (E. coli); superpathway of mycolate biosynthesis